Protein: Mcm3 (minichromosome maintenance complex component 3)
Species: Mus musculus
Database: PhosphoSitePlus regulatory sites
Protein type: DNA replication; EC 3.6.4.12
UniProt: P25206

Modified sites with a known effect (3):
- S112 phosphorylation: SFGSKHVsPRTLTSC | domain MCM_OB | function: molecular association, regulation | process: cell cycle regulation | protein binding: MCM2 (induced); MCM7 (induced); MCM5 (induced) | other binding: DNA (induced) | PMID 18524952
- S725 phosphorylation: HTPKTDDsQEKTDDS | function: intracellular localization | note: Preferentially localized to the soluble nucleoplasmic fraction. | PMID 17244605
- S732 phosphorylation: SQEKTDDsQETQDSQ | function: intracellular localization | note: Preferentially localized to the soluble nucleoplasmic fraction. | PMID 17244605
